Aclonifen: biotransformation pathway (enviPath, EAWAG-SOIL)

Microbial breakdown of aclonifen leads to the formation of non-extractable soil bound residues, which accounted for a maximum of 41 to 64 % of the applied aclonifen, and ultimately to carbon dioxide with very few intermediate products observed. Levels of carbon dioxide accounted for a maximum of 5 % of the applied radioactivity by the end of the aerobic studies. In older studies extractable degradation products were characterised as being multiple polar components. In more recent studies, these extractable degradation products were shown to be the result of binding to aqueous soluble soil colloids. Aclonifen and its degradation products formed in the soil bind strongly to the soil matrix. Supplementary investigations into the extractability of possible soil metabolites (RPA 407074, RPA 407291, RPA 508285 and RPA 407288) found the extractability of these metabolites to be very low with the exception of RPA 407074. This hydroxylated metabolite was detected occasionally in aerobic soil at a maximum of 1.5 %. RPA 407291, RPA 508285 and RPA 407288 were not observed at all in laboratory aerobic soil degradation studies. No cleavage of the diphenyl ether linkage was observed in soil metabolism studies. Cleavage of aclonifen or its minor soil metabolite RPA 407074 would lead to the formation of RPA 508285 and phenol (or hydroquinone from cleavage of RPA 407074). RPA 508285 was not observed in soil metabolism studies but would, however, very rapidly have formed unextractable soil residues by binding to soil organic matter. Phenol and hydroquinone are both natural soil constituents. Their fate and behaviour in soil has been evaluated and confirms they are rapidly metabolised in soil ultimately to carbon dioxide with DT50 values of less than 1 day.